A compound

Properties:
- Formula: C24H35NO5
- Exact mass: 417.2515
- Mol weight: 417.5384

Classification:
- Natural toxins > Venoms > Frog venoms > Alkaloids

The compound described above: Batrachotoxinin A
KEGG compound C20032

Cross-references:
- CAS: 19457-37-5
- PubChem: 135626498
- ChEBI: 182756
